F2R (coagulation factor II (thrombin) receptor)
Signalling relations curated in SPIKE. Organism: Homo sapiens.

- Member of: Activated PAR [plasma membrane] (family); Rhodopsin-delta (family)
- Upstream: F2 activates (+) F2R. Extracted automatically from Kegg XML filespath:hsa04610
- Upstream: AR activates (+) F2R by transcription regulation [Salah 2005, PMID 15629896]
- Interacts with: GNA13 (IP) [PMID 16189514, 21331223]; GNA12 (IP) [PMID 16189514]; GNA15 (IP) [PMID 16189514]; GNAI2 (IP) [PMID 16189514]; SNX1 (IP) [PMID 16189514]; FABP6 (IP) [PMID 16189514]